Curated chemical-gene interactions, Comparative Toxicogenomics Database
Organism: Rattus norvegicus

Effects on cell and tissue processes:
- the compound inhibits the reaction [3-(2-hydroxy-4-(1,1-dimethylheptyl)phenyl)-4-(3-hydroxypropyl)cyclohexanol results in increased activation of adenylate cyclase activity], in HEK293 Cells (PMID 27927913)
- the compound inhibits the reaction [3-(2-hydroxy-4-(1,1-dimethylheptyl)phenyl)-4-(3-hydroxypropyl)cyclohexanol inhibits the reaction [Colforsin results in increased cAMP metabolic process]], in HEK293 Cells (PMID 27927913)
- the compound inhibits the reaction [3-(2-hydroxy-4-(1,1-dimethylheptyl)phenyl)-4-(3-hydroxypropyl)cyclohexanol inhibits the reaction [[Colforsin results in increased cAMP metabolic process] which results in increased abundance of Cyclic AMP]], in HEK293 Cells (PMID 27927913)
- the compound inhibits the reaction [3-(2-hydroxy-4-(1,1-dimethylheptyl)phenyl)-4-(3-hydroxypropyl)cyclohexanol results in increased positive regulation of ERK1 and ERK2 cascade], in HEK293 Cells (PMID 27927913)
- the compound inhibits the reaction [3-(2-hydroxy-4-(1,1-dimethylheptyl)phenyl)-4-(3-hydroxypropyl)cyclohexanol results in increased positive regulation of G protein-coupled receptor internalization], in HEK293 Cells (PMID 27927913)
- the compound inhibits the reaction [[3-(2-hydroxy-4-(1,1-dimethylheptyl)phenyl)-4-(3-hydroxypropyl)cyclohexanol results in increased positive regulation of G protein-coupled receptor internalization] which results in increased uptake of CNR1 protein], in HEK293 Cells (PMID 27927913)
- the compound inhibits the reaction [(3R)-((2,3-dihydro-5-methyl-3-((4-morpholinyl)methyl)pyrrolo-(1,2,3-de)-1,4-benzoxazin-6-yl)(1-naphthalenyl))methanone results in increased positive regulation of phospholipase C-activating G protein-coupled receptor signaling pathway], in HEK293 Cells (PMID 27927913)

Compound: 1-(2,3-dichlorobenzoyl)-5-methoxy-2-methyl-(2-(mopholin-4-yl)ethyl)-1H-indole (MeSH C463040)
